Organism: Homo sapiens
Source: miRTarBase
Content: experimentally tested microRNA to target interactions; genes are those of the organism named

Repressed targets with strong evidence (1):
- OXR1 (oxidation resistance 1): Luciferase reporter assay, Western blotting, qRT-PCR (site CUGGUGGAGUUGGCACAGGUGACAU); PMID 36172098

Weak evidence from HITS-CLIP, PMID 19536157 (5):
FTCD, MT1A, OSBPL10, PPM1K, TUBGCP3

Weak evidence from HITS-CLIP, PMID 23313552 (2):
HNRNPA1L2, HNRNPA1

Weak evidence from HITS-CLIP, PMID 23824327 (9):
- OR9Q1 (olfactory receptor family 9 subfamily Q member 1)
- PVRIG (PVR related immunoglobulin domain containing)
- KLHL4 (kelch like family member 4)
- AKAIN1 (A-kinase anchor inhibitor 1)
- SLC25A32 (solute carrier family 25 member 32)
- TIMM10 (translocase of inner mitochondrial membrane 10)
- PELI1 (pellino E3 ubiquitin protein ligase 1)
- DEPTOR (DEP domain containing MTOR interacting protein)
- MED28 (mediator complex subunit 28)

Weak evidence from PAR-CLIP, PMID 21572407 (4):
PHF12, BASP1, TOMM20, PAG1

Weak evidence from PAR-CLIP, PMID 22012620 (3):
- MAPK14 (mitogen-activated protein kinase 14)
- MALT1 (MALT1 paracaspase)
- HEPHL1 (hephaestin like 1)

Weak evidence from PAR-CLIP, PMID 22100165 (1):
LRRC57

Weak evidence from PAR-CLIP, PMID 23446348 (1):
MAPK1

Weak evidence from PAR-CLIP, PMID 23592263 (7):
- APOL6 (apolipoprotein L6)
- BTBD3 (BTB domain containing 3)
- DHX33 (DEAH-box helicase 33)
- GNPNAT1 (glucosamine-phosphate N-acetyltransferase 1)
- HSPA5 (heat shock protein family A (Hsp70) member 5)
- SIK1 (salt inducible kinase 1)
- TMEM120B (transmembrane protein 120B)

Weak evidence from PAR-CLIP, PMID 26701625 (2):
P4HB, CCND1

Weak evidence from PAR-CLIP, PMID 27292025 (3):
DCAF12 PAK2 TPR

microRNA: hsa-miR-668-3p
